MNXR114850: phosphatidylethanolamine:KDO2-lipid-A-1-(2-aminoethyl diphosphate) ethanolaminephosphotransferase

Reaction: phosphatidylethanolamine (MNXM115) + KDO2-lipid A 1-(2-aminoethyl diphosphate) (MNXM164859) = KDO2-lipid A 1,4'-bis(2-aminoethyl diphosphate) (MNXM168049) + Diacylglycerol (MNXM738569)
Mass and charge balanced.
Compounds:
- phosphatidylethanolamine (MNXM115; chebi:16038), C7H12NO8P*2, charge 0, SMILES [*]C(=O)OCC(COP(=O)(O)OCCN)OC([*])=O
- KDO2-lipid A 1-(2-aminoethyl diphosphate) (MNXM164859; keggC:C21461), C112H208N3O42P3, charge 0, SMILES CCCCCCCCCCCCCC(=O)O[C@H](CCCCCCCCCCC)CC(=O)O[C@@H]1[C@@H](NC(=O)C[C@@H](CCCCCCCCCCC)OC(=O)CCCCCCCCCCC)[C@H](OC[C@H]2O[C@H](OP(=O)(O)OP(=O)(O)OCCN)[C@H](NC(=O)C[C@H](O)CCCCCCCCCCC)[C@@H](OC(=O)C[C@H](O)CCCCCCCCCCC)[C@@H]2O)O[C@H](CO[C@]2(C(=O)O)C[C@@H](O[C@]3(C(=O)O)C[C@@H](O)[C@@H](O)[C@@H]([C@H](O)CO)O3)[C@@H](O)[C@@H]([C@H](O)CO)O2)[C@H]1OP(=O)(O)O
- KDO2-lipid A 1,4'-bis(2-aminoethyl diphosphate) (MNXM168049; keggC:C21463), C114H214N4O45P4, charge 0, SMILES CCCCCCCCCCCCCC(=O)O[C@H](CCCCCCCCCCC)CC(=O)O[C@@H]1[C@@H](NC(=O)C[C@@H](CCCCCCCCCCC)OC(=O)CCCCCCCCCCC)[C@H](OC[C@H]2O[C@H](OP(=O)(O)OP(=O)(O)OCCN)[C@H](NC(=O)C[C@H](O)CCCCCCCCCCC)[C@@H](OC(=O)C[C@H](O)CCCCCCCCCCC)[C@@H]2O)O[C@H](CO[C@]2(C(=O)O)C[C@@H](O[C@]3(C(=O)O)C[C@@H](O)[C@@H](O)[C@@H]([C@H](O)CO)O3)[C@@H](O)[C@@H]([C@H](O)CO)O2)[C@H]1OP(=O)(O)OP(=O)(O)OCCN
- Diacylglycerol (MNXM738569; keggC:C00165), C5H6O5*2, charge 0, SMILES [*]C(=O)OCC(CO)OC([*])=O
EC numbers: 2.7.8.43 (lipid A phosphoethanolamine transferase)

The same reaction in each source database:
- KEGG R11557 (phosphatidylethanolamine:KDO2-lipid-A-1-(2-aminoethyl diphosphate) ethanolaminephosphotransferase): Phosphatidylethanolamine + KDO2-lipid A 1-(2-aminoethyl diphosphate) <=> Diacylglycerol + KDO2-lipid A 1,4'-bis(2-aminoethyl diphosphate)
